Complex: L-cysteine desulfurase complex
Organism: Escherichia coli K-12
Complex Portal accession: CPX-2136
Also called: cysteine desulfurase; cysteine desulfurylase; L-cysteine:acceptor sulfurtransferase
Assembly: Homodimer

Catalyses L-cysteine or selenocysteine to L-alanine and either atomic sulfur, as sulfane or (per)sulfide (under reducing conditions) group, or selenium, respectively. The desulfurase activity of IscS is activated by interaction of partner proteins to form a persulfide adduct of Cys-328. By changing binding partners, IscS selects the sulfur flow through various sulfur trafficking pathways in the cell Provides the sulfur moiety for a variety of pathways such as iron-sulfur cluster formation, e.g. on apo-protein IscU (P0ACD4), for transpersulfidation reactions, e.g. thiol-group formation on Cys-456-ThiF (P30138) during thiamine pyrophospate biosynthesis and for biosynthesis pathways of nicotinic acids, biotin or molybdopterin (via MoeB-MoaD complex, CPX-1968). It is a master enzyme responsible for biosynthesis of all thio-containing RNA modifications (e.g. via ThiL (CPX-2140), TusA-TusBCD-TusE cascade (CPX-2139), IscU (CPX-2141)). It delivers selenium in the pathway for the biosynthesis of selenophosphate.

Properties: Consists of 2 domains: a small domain (aa1-15, aa264-404) containing the catalytic sulfur-accepting Cys-328, and a large domain (aa16-263) harbouring the dimerisation site, the pyridoxal phosphate cofactor (bound to Lys-206) and the cysteine substrate-binding pocket. The active site pocket of the two monomers and the pyridoxal phosphate are approximately 30A apart from one another in the complex, suggesting that for processes involving multiple sulfur transfer reactions, e.g. iron-sulfur cluster assembly, sulfur transfer is likely to be sequential rather than a cooperative process involving both subunits. The catalytic cysteine residue, Cys-328, is positioned greater than 17A from the pyridoxal phosphate cofactor, suggesting that a large conformational change must occur during catalysis in order for Cys-328 to participate in nucleophilic attack of a pyridoxal phosphate-bound cysteine substrate.

Gene Ontology: cysteine desulfurase activity (GO:0031071); selenocysteine lyase activity (GO:0009000); selenocysteine catabolic process (GO:0016261); L-cysteine catabolic process (GO:0019448); L-cysteine binding (GO:1902485); sulfur carrier activity (GO:0097163); sulfur compound transport (GO:0072348); L-cysteine desulfurase complex (GO:1990221)

Components:
- pyridoxal 5'-phosphate(2-) (CHEBI:597326), 2 copies
- iscS (Cysteine desulfurase IscS, UniProt P0A6B7), 2 copies

EC: 2.8.1.7
Rhea reactions: RHEA:43892
PDB structures: 1p3w
Evidence: physical interaction evidence used in manual assertion (ECO:0000353); intact:EBI-8851899
References: PMID 16387657, PMID 20404999